# IclR regulon

Organism: Klebsiella pneumoniae subsp. pneumoniae MGH 78578
Source: RegPrecise 3
Regulator type: Transcription factor
Regulation mode: repressor
Size: 3 genes in 1 operons
Method: comparative genomics reconstruction; positions are relative to the first gene's start codon

Regulated operons:
- aceB-aceA-aceK. Site: AAAATGGAAATTGTTTTTGATTTT at -117 (score 8.3). Genes: aceB (KPN_04395): malate synthase A; aceA (KPN_04396): isocitrate lyase; aceK (KPN_04397): bifunctional isocitrate dehydrogenase kinase/phosphatase protein.

Biological process: Glyoxylate bypass
Effector: Pyruvate; Glyoxylate
Regulator family: IclR
Regulator locus tag: KPN_04398
Regulog: IclR - Enterobacteriales
